Curated model of A. baumannii ATCC 19606 (BioModels MODEL2406250008): Alanine, aspartate and glutamate metabolism; rn00330 Arginine and proline metabolism; rn00430 Taurine and hypotaurine metabolism; rn00471 D-Glutamine and D-glutamate metabolism; rn00910 Nitrogen metabolism; rn01100 Metabolic pathways
Organism: Acinetobacter baumannii ATCC 19606 = CIP 70.34 = JCM 6841
1 reaction and 2 genes.

1. L-glutamate:NAD+ oxidoreductase (deaminating), EC 1.4.1.2, 1.4.1.3
   L-Glutamate + NAD+ + H2O -> 2-Oxoglutarate + Ammonia + NADH + H+  (cytoplasm)
   Genes: PROKKA_01509 or PROKKA_00288